Kinetic measurements of one enzymatic reaction
Oligotropha carboxidovorans: aerobic carbon monoxide dehydrogenase (EC 1.2.5.3).
  - forward direction; rate law Michaelis-Menten; pH 7.2, 25 °C; kcat/Km(1,4-Benzoquinone) 6.37e+06 M^-1 s^-1, concentration(1,4-Benzoquinone) 8.4e-06 to 0.000191 M, kcat 104 s^-1, Km(1,4-Benzoquinone) 1.64e-05 M, concentration(Carbon monoxide) 0.0004 M
Also curated for: Oligotropha carboxidovorans EC 1.2.5.3 aerobic carbon monoxide dehydrogenase (PMID 21275368).

Reaction: H2O + Carbon monoxide + 1,4-Benzoquinone <-> CO2 + Hydroquinone (SABIO-RK)
MetaNetX Reaction: MNXR172919